# TreR regulon

Organism: Listeria monocytogenes EGD-e
Source: RegPrecise 3
Regulator type: Transcription factor
Regulation mode: repressor
Size: 2 genes in 1 operons
Method: comparative genomics reconstruction; positions are relative to the first gene's start codon

Regulated operons:
Operon treP-treA
  Site: AACTTGTATATACAAGTT at -35 (score 6.6)
  treP (lmo1255): Trehalose-specific PTS system, EIIABC component (EC 2.7.1.69)
  treA (lmo1254): Trehalose-6-phosphate hydrolase (EC 3.2.1.93)

Biological process: Trehalose utilization
Effector: Trehalose-6-phosphate
Regulator family: GntR/Others
Regulator locus tag: lmo1253
Regulog: TreR - Listeriaceae
